Fructose metabolism in Ovis aries (Sheep)

Class: Carbohydrate metabolism

Member: Fructose-bisphosphate aldolase B, gene ALDOB, UniProt P52210, EC 4.1.2.13
  beta-D-fructose 1,6-bisphosphate <=> D-glyceraldehyde 3-phosphate + dihydroxyacetone phosphate [RHEA:14729]
  beta-D-fructose 1-phosphate <=> D-glyceraldehyde + dihydroxyacetone phosphate [RHEA:30851]
  Location: Cytoplasm, cytosol. Cytoplasm, cytoskeleton, microtubule organizing center, centrosome, centriolar satellite
  Evidence for the pathway: by similarity
